Elucidating a Complicated Enantioselective Metabolic Profile: A Study From Rats to Humans Using Optically Pure Doxazosin
Elucidating a Complicated Enantioselective Metabolic Profile: A Study From Rats to Humans Using Optically Pure Doxazosin. Dezhi Kong, et al. Front Pharmacol. 2022;13:834897. PMC8960639, F2

Elucidation of the chemical structure and mass fragmentation pattern of the metabolite taking M17 as an example (A), and the proposed possible metabolic pathway for DOX (B).

Automatic matches of the figure's words to Mus musculus gene names (unchecked): Acc, It, Mb
